Relations of Homo sapiens MZF1-AS1 in Comparative Toxicogenomics Database, through Pathway Commons

MZF1-AS1 is affected by N,N-diethyl-m-toluamide [PMID 28991164]; acrylamide [PMID 32763439]; aristolochic acid A [PMID 33212167]; cyclosporin A [PMID 27989131]; fipronil [PMID 28991164]; permethrin [PMID 37047231]; valproic acid [PMID 29154799].